cyanidin 3-O-[2"-O-xylosyl) 6"-O-(p-coumaroyl) glucoside (cpd34263) in ModelSEED biochemistry

formula C35H33O17, charge -1, mass 726.643; SMILES O=c1cc2oc(-c3ccc(O)c(O)c3)c(O[C@@H]3O[C@H](C[O+]=C([O-])C=Cc4ccc(O)cc4)[C@@H](O)[C@H](O)[C@H]3O[C@@H]3OC[C@@H](O)[C@H](O)[C@H]3O)cc-2c(=O)[cH-]1; InChIKey KUAWDBRMBGXKHQ-YONICNLVSA-M

Synonyms: cyanidin 3-O-[6-O-(4-coumaroyl)]-beta-D-sambubioside; cyanidin 3-O-[beta-D-xylosyl-(1->2)]-6-O-(p-coumaroyl)-beta-D-glucoside; cyanidin 3-O-beta-D-(p-coumaroyl)-sambubioside

MetaCyc CPD-16536

Formed in:
- UDP-xylose + Cyanidin 3-O-(6-O-p-coumaroyl)glucoside <=> UDP + 2 H+ + cyanidin 3-O-[2"-O-xylosyl) 6"-O-(p-coumaroyl) glucoside (rxn41346, EC 2.4.2.-)
- 4-Coumaroyl-CoA + cyanidin 3-O-[2"-O-(xylosyl)] glucoside <=> CoA + H+ + cyanidin 3-O-[2"-O-xylosyl) 6"-O-(p-coumaroyl) glucoside (rxn42077)
Consumed in:
- UDP-glucose + cyanidin 3-O-[2"-O-xylosyl) 6"-O-(p-coumaroyl) glucoside => UDP + arabidopsis anthocyanin A3 (rxn47241)